Participants:
- (2E,13Z)-eicosadienoyl-CoA [(2E,13Z)-icosadienoyl-CoA(4−)]: CHEBI:76562; formula C41H66N7O17P3S, charge -4; SMILES CCCCCC/C=C\CCCCCCCCC/C=C/C(=O)SCCNC(=O)CCNC(=O)[C@H](O)C(C)(C)COP(=O)([O-])OP(=O)([O-])OC[C@H]1O[C@@H](n2cnc3c(N)ncnc32)[C@H](O)[C@@H]1OP(=O)([O-])[O-]
- NADPH [NADPH(4−)]: CHEBI:57783; formula C21H26N7O17P3, charge -4; SMILES NC(=O)C1=CN([C@@H]2O[C@H](COP(=O)([O-])OP(=O)([O-])OC[C@H]3O[C@@H](n4cnc5c(N)ncnc54)[C@H](OP(=O)([O-])[O-])[C@@H]3O)[C@@H](O)[C@H]2O)C=CC1
- H(+) [hydron]: CHEBI:15378; formula H, charge 1; SMILES [H+]
- (13Z)-eicosenoyl-CoA [(13Z)-icosenoyl-CoA(4−)]: CHEBI:76563; formula C41H68N7O17P3S, charge -4; SMILES CCCCCC/C=C\CCCCCCCCCCCC(=O)SCCNC(=O)CCNC(=O)[C@H](O)C(C)(C)COP(=O)([O-])OP(=O)([O-])OC[C@H]1O[C@@H](n2cnc3c(N)ncnc32)[C@H](O)[C@@H]1OP(=O)([O-])[O-]
- NADP(+) [NADP(3−)]: CHEBI:58349; formula C21H25N7O17P3, charge -3; SMILES NC(=O)c1ccc[n+]([C@@H]2O[C@H](COP(=O)([O-])OP(=O)([O-])OC[C@H]3O[C@@H](n4cnc5c(N)ncnc54)[C@H](OP(=O)([O-])[O-])[C@@H]3O)[C@@H](O)[C@H]2O)c1
Reaction SMILES (left to right): CCCCCC/C=C\CCCCCCCCC/C=C/C(=O)SCCNC(=O)CCNC(=O)[C@H](O)C(C)(C)COP(=O)([O-])OP(=O)([O-])OC[C@H]1O[C@@H](N2C=NC3=C2N=CN=C3N)[C@H](O)[C@@H]1OP(=O)([O-])[O-].NC(=O)C1=CN([C@@H]2O[C@H](COP(=O)([O-])OP(=O)([O-])OC[C@H]3O[C@@H](N4C=NC5=C4N=CN=C5N)[C@H](OP(=O)([O-])[O-])[C@@H]3O)[C@@H](O)[C@H]2O)C=CC1.[H+]>>CCCCCC/C=C\CCCCCCCCCCCC(=O)SCCNC(=O)CCNC(=O)[C@H](O)C(C)(C)COP(=O)([O-])OP(=O)([O-])OC[C@H]1O[C@@H](N2C=NC3=C2N=CN=C3N)[C@H](O)[C@@H]1OP(=O)([O-])[O-].NC(=O)C1=CC=C[N+]([C@@H]2O[C@H](COP(=O)([O-])OP(=O)([O-])OC[C@H]3O[C@@H](N4C=NC5=C4N=CN=C5N)[C@H](OP(=O)([O-])[O-])[C@@H]3O)[C@@H](O)[C@H]2O)=C1
Status: approved, chemically balanced.

Literature: PMID:22633490

These participants make up RHEA:39703: (2E,13Z)-eicosadienoyl-CoA + NADPH + H(+) = (13Z)-eicosenoyl-CoA + NADP(+)
